thiamin salvage I (PWY-6896)

Organism: Pseudomonas aeruginosa PAO1
Source: PAMDB

Proteins:
Thiamine-monophosphate kinase (thiL, PA4051)

Metabolites:
thiamin+diphosphate; ATP; thiamin; H+; thiamin+phosphate; ADP